RHEA:66088: L-kynurenine + oxaloacetate = 4-(2-aminophenyl)-2,4-dioxobutanoate + L-aspartate

Participants:
- L-kynurenine [L-kynurenine zwitterion]: CHEBI:57959; formula C10H12N2O3, charge 0; SMILES Nc1ccccc1C(=O)C[C@H]([NH3+])C(=O)[O-]
- oxaloacetate [oxaloacetate(2−)]: CHEBI:16452; formula C4H2O5, charge -2; SMILES O=C([O-])CC(=O)C(=O)[O-]
- 4-(2-aminophenyl)-2,4-dioxobutanoate: CHEBI:58147; formula C10H8NO4, charge -1; SMILES Nc1ccccc1C(=O)CC(=O)C(=O)[O-]
- L-aspartate [L-aspartate(1−)]: CHEBI:29991; formula C4H6NO4, charge -1; SMILES [NH3+][C@@H](CC(=O)[O-])C(=O)[O-]
Reaction SMILES (left to right): NC1=CC=CC=C1C(=O)C[C@H]([NH3+])C(=O)[O-].O=C([O-])CC(=O)C(=O)[O-]>>NC1=C(C(=O)CC(=O)C(=O)[O-])C=CC=C1.[NH3+][C@@H](CC(=O)[O-])C(=O)[O-]
Status: approved, chemically balanced.
Comment: RHEA:66088 part of RHEA:66084

Enzymes curated in Swiss-Prot (1 proteins, 1 organisms):
- Aedes aegypti (Yellowfever mosquito) (Culex aegypti): HKT, 3-hydroxykynurenine transaminase (Q0IG34; experimental; PMID:12220660)

Literature: PMID:12220660, PMID:15556614
